HIP1 (Homo sapiens): relations recorded in Comparative Toxicogenomics Database
Pathway Commons computed the links between genes from records about chemicals. Many just mean that two genes share a chemical or a treatment in the cited papers.

HIP1 has its expression controlled by FGF2 [PMID 37664457]; NOG [PMID 27188386].
HIP1 has its state changed by AQP7 [PMID 11972053, 32406909]; AQP9 [PMID 11972053, 19341753, 32406909]; AS3MT [PMID 28537708, 32406909]; CTSL [PMID 23968587, 32406909]; GSTO1 [PMID 16930657, 32406909]; PNP [PMID 12928150, 19248796, 32406909]; SLCO1B1 [PMID 16479312, 32406909].
HIP1 is affected by (-)-epigallocatechin 3-gallate [PMID 22079256]; 2,3,7,8-tetrachlorodibenzodioxine [PMID 20106945, 33387578]; Aflatoxin B2 alpha [PMID 30157460]; Arsenic [PMID 25304211]; CGP 52608 [PMID 28238834]; FR900359 [PMID 37730182]; N(alpha)-methyl-L-tryptophan [PMID 31054353]; aflatoxin B1 [PMID 30157460]; all-trans-retinoic acid [PMID 21934132, 23724009]; arsenite(3-) [PMID 32406909]; atrazine [PMID 22378314]; benzo[a]pyrene [PMID 20106945, 26001963, 26238291]; benzo[e]pyrene [PMID 30157460]; bisphenol A [PMID 31601247, 31675489]; caffeine [PMID 35688186]; cannabidiol [PMID 34122009]; copper(II) sulfate [PMID 19549813]; dicrotophos [PMID 28302478]; dorsomorphin [PMID 27188386]; ethanol [PMID 28986285, 30319688]; fulvestrant [PMID 31601247]; isotretinoin [PMID 20436886]; ivermectin [PMID 32959892]; kojic acid [PMID 16595896]; methapyrilene [PMID 30157460].
HIP1 is affected by nickel sulfate [PMID 16780908]; panobinostat [PMID 33770205]; paracetamol [PMID 21420995, 33387578]; pinostrobin [PMID 37777166]; potassium chromate [PMID 22079256]; silicon dioxide [PMID 25895662]; sodium arsenite [PMID 34032870]; tamoxifen [PMID 15590111]; thimerosal [PMID 27188386]; trichostatin A [PMID 24935251, 26272509, 27188386, 28542535]; urethane [PMID 28818685]; valproic acid [PMID 28001369].
HIP1 is in a complex with G3BP1; RORA.